MNXR112741: R09310

Reaction: (R)-Chiral alcohol (MNXM9498) = (R)-Hemiketal (MNXM9499)
Not balanced or not checked.
Compounds:
- (R)-Chiral alcohol (MNXM9498; chebi:81701), C16H15O5S*, charge 0, SMILES [*]SC(=O)C[C@H](O)CC1=C(C(C)=O)C(=O)C2=C(O)C=CC=C2C1
- (R)-Hemiketal (MNXM9499; chebi:81703), C16H15O5S*, charge 0, SMILES [*]SC(=O)C[C@H]1CC2=C(C(=O)C3=C(O)C=CC=C3C2)C(C)(O)O1

The same reaction in each source database:
- KEGG R09310: (R)-Chiral alcohol <=> (R)-Hemiketal
- ModelSEED rxn16159 (R09310): (R)-Chiral alcohol = (R)-Hemiketal
